MNXR169349: 15-hydroxyprostaglandin dehydrogenase (NAD(+))

Reaction: NADH (MNXM10) + H(+) (MNXM1) + 18-oxo-resolvin E1 (MNXM33765) = resolvin E1 (MNXM740392) + NAD(+) (MNXM8)
Mass and charge balanced.
EC numbers: 1.1.1.141 (15-hydroxyprostaglandin dehydrogenase (NAD(+)))

The same reaction in each source database:
- MetaCyc RXN-22267: resolvin E1 + NAD+ => 18-dehydro-resolvin E1 + NADH + H+
- Rhea 49244: resolvin E1 + NAD(+) = 18-oxo-resolvin E1 + NADH + H(+)
